# Herpesviridae capsid vertex component 2
KEGG ortholog K26018
Symbol: UL25

[Pathways]
Virion - Herpesvirus (map03266)

[Functional classification]
KEGG Orthology (KO) > Brite Hierarchies > Viral protein families > Viral proteins
Viral proteins > dsDNA viruses > Human herpes simplex virus 1/2

[References]
McGeoch DJ et al. The complete DNA sequence of the long unique region in the genome of herpes simplex virus type 1. J Gen Virol 69 ( Pt 7):1531-74 (1988) PMID:2839594
Cockrell SK et al. Role of the UL25 protein in herpes simplex virus DNA encapsidation. J Virol 83:47-57 (2009) PMID:18945788
